A KEGG ortholog group

Reactions catalysed:
- 3-Phospho-D-glyceroyl phosphate + D-Glucose 1-phosphate <=> 3-Phospho-D-glycerate + alpha-D-Glucose 1,6-bisphosphate (R01660)

Pathways:
- Starch and sucrose metabolism (map00500)
- Metabolic pathways (map01100)

Diseases:
- Neurodevelopmental disorder with movement abnormalities or hypotonia (H02397)

Functional classification:
- Enzymes > 2. Transferases > 2.7  Transferring phosphorus-containing groups > 2.7.1  Phosphotransferases with an alcohol group as acceptor > 2.7.1.106  this ortholog

The ortholog described above: glucose-1,6-bisphosphate synthase
KEGG ortholog K11809
Symbol: PGM2L1
EC: 2.7.1.106

Genes in model organisms:
- Homo sapiens (human): PGM2L1
- Mus musculus (house mouse): Pgm2l1
- Rattus norvegicus (rat): Pgm2l1
- Danio rerio (zebrafish): pgm2l1

Cross-references:
- GO: 0047933

References:
- Maliekal P et al. Molecular identification of mammalian phosphopentomutase and glucose-1,6-bisphosphate synthase, two members of the alpha-D-phosphohexomutase family. J Biol Chem 282:31844-51 (2007) doi:10.1074/jbc.M706818200
